HSPA12A (heat shock 70kDa protein 12A)
Signalling relations curated in SPIKE. Organism: Homo sapiens.

Interacts with: NRCAM (Y2H) [PMID 12421765, 17145710]; MEGF10 (Y2H) [PMID 17145710]